rps24 (ZFIN:ZDB-GENE-040109-5)
GO-CAM causal activity model. Organism: Danio rerio.

Annotated activities:
- rps24 acts causally upstream of or within definitive hemopoiesis [mutant phenotype: PMID 25189322]
- rps24 acts causally upstream of or within primitive hemopoiesis [mutant phenotype: PMID 25189322]